Miscellaneous in Homo sapiens
Subsystem of Recon 2, a genome-scale metabolic model of Homo sapiens, version 2.04. It holds 88 reactions and 74 genes.

1. alcohol dehydrogenase (methanol) (ALCD1), EC 1.1.1.1
   NAD+ + methanol <=> H+ + NADH + formaldehyde  (cytosol)
   Genes: (ADH1A) or (ADH7) or (ADH6) or (ADH1B and ADH1A) or (ADH1B and ADH1C) or (ADH5) or (ADH4) or (ADH1C and ADH1A) or (ADH1B) or (ADHFE1) or (PTGR3) or (ADH1C) or (PTGR3)
   Evidence: PMID 11128434, 11762128, 12592711, 9806434

2. catalase A, peroxisomal (CATp), EC 1.11.1.6
   2 Hydrogen peroxide => O2 + 2 H2O  (peroxisome)
   Genes: CAT
   Evidence: PMID 18634816, 18634817

3. decaprenyl synthase (DPPS), EC 2.5.1.91
   7 Isopentenyl diphosphate + Farnesyl diphosphate => 7 Diphosphate + all trans Decaprenyl diphosphate  (cytosol)
   Evidence: PMID 16262699, 10586494
   Note: by analogy to other dimethyl transferase rxns. See PMID: 10586494, human interemidate (from C15 ->C50) not explicitly determined yet, however it is known to occur since this pathway is essential in Q10 synthesis. For human metabolism: may be associated w/ GeneID: 23590 TPRT - recheck lit in future IT and NJ

4. carboxylic acid dissociation (H2CO3D), EC 4.2.1.1
   H2O + CO2 <=> H+ + Bicarbonate  (cytosol)
   Genes: (CA3) or (CA12) or (CA13) or (CA4) or (CA7) or (CA14) or (CA7) or (CA12) or (CA1) or (CA9) or (CA2) or (CA6) or ()
   Evidence: PMID 11101628, 11172051, 11676494, 14600151, 7574487

5. carboxylic acid dissociation (H2CO3Dm), EC 4.2.1.1
   H2O + CO2 => H+ + Bicarbonate  (mitochondrion)
   Genes: (CA5A) or (CA5B)
   Evidence: PMID 10677517 Closed in the default model.

6. inorganic triphosphatase (PPA2), EC 3.6.1.25
   H2O + triphosphate(5-) => H+ + phosphate + Diphosphate  (cytosol)
   Evidence: PMID 14802382

7. inorganic triphosphatase, mitochondrial (PPA2m), EC 3.6.1.1
   H2O + triphosphate(5-) => H+ + phosphate + Diphosphate  (mitochondrion)

8. inorganic diphosphatase, endoplasmic reticulum (PPAer), EC 3.6.1.1
   H2O + Diphosphate => H+ + 2 phosphate  (endoplasmic reticulum)
   Genes: (G6PC1) or (G6PC3) or (G6PC2)

9. inorganic diphosphatase, nuclear (PPAn), EC 3.6.1.1
   H2O + Diphosphate => H+ + 2 phosphate  (nucleus)

10. Peroxidase (multiple substrates) (PRDX), EC 1.11.1.7
   Hydrogen peroxide + methanol => 2 H2O + formaldehyde  (cytosol)
   Genes: (EPX) or (PRDX6)
   Evidence: PMID 10464338
   Note: RS/TV (6/3/05) Peroxidases can act on a variety of substrates which are oxidized, not just methanol.

11. Peroxidase (multiple substrates) (PRDXl), EC 1.11.1.7
   Hydrogen peroxide + methanol => 2 H2O + formaldehyde  (lysosome)
   Genes: MPO
   Evidence: PMID 10777476, 14972011
   Note: RS/TV (6/3/05) Peroxidases can act on a variety of substrates which are oxidized, not just methanol.

12. Thioredoxin (ubiquinone 10) reductase (NADPH) (TRDR2), EC 1.8.1.9
   H+ + NADPH + ubiquinone-10 => NADP+ + Ubiquinol-10  (cytosol)
   Genes: (TXNRD1) or (TXNRD1) or (TXNRD1) or (TXNRD1)
   Evidence: PMID 12435734, 8577704, 8999974
   Note: Xia et al, 2003, JBC, 2141-2146

13. Thioredoxin (ubiquinone 10) reductase (NADH) (TRDR3), EC 1.8.1.9
   H+ + NADH + ubiquinone-10 => NAD+ + Ubiquinol-10  (cytosol)
   Genes: (TXNRD1) or (TXNRD1) or (TXNRD1) or (TXNRD1)
   Evidence: PMID 12435734, 8577704, 8999974
   Note: Xia et al, 2003, JBC, 2141-2146

14. Fe(II):oxygen oxidoreductase Porphyrin and chlorophyll metabolism EC:1.16.3.1 (r0016)
   4 H+ + 4 Fe2+ + O2 <=> 2 H2O + 4 Fe3+  (extracellular space)
   Genes: CP or ((FTL and FTH1) and CP) or (FTMT)
   Evidence: PMID 16405854, 2154449, 9162052, 9722559

15. Virtual reaction/potential definition (r1330)
   H+ [mitochondrion] => H+ [cytosol] + Proton-gradient [mitochondrion]
   Evidence: PMID 17466261 Closed in the default model.

16. Virtual reaction/potential definition (r1331)
   H+ [cytosol] => H+ [extracellular space] + Proton-gradient [cytosol]
   Evidence: PMID 17466261 Closed in the default model.

17. RE0383 (RE0383C), EC 1.1.1.2
   NADP+ + L-gulonate <=> H+ + NADPH + D-glucuronate  (cytosol)
   Genes: AKR1A1
   Evidence: PMID 1748675

18. RE2541 (RE2541C), EC 3.2.1.31
   H2O + gama-CEHC-glucuronide <=> H+ + D-glucuronate + gama-carboxyethyl-hydroxychroman  (cytosol)
   Genes: KL
   Evidence: PMID 10191290

19. RE2405 (RE2405C), EC 2.4.1.17
   UDP-D-glucuronate + gama-carboxyethyl-hydroxychroman => UDP + gama-CEHC-glucuronide  (cytosol)
   Genes: UGT1A1
   Evidence: PMID 10191290

20. RE3381 (RE3381C), EC 3.2.1.31
   H2O + alpha-CEHC-glucuronide <=> H+ + D-glucuronate + 3'-carboxy-alpha-chromanol  (cytosol)
   Genes: KL
   Evidence: PMID 10191290, 10690708, 11087858, 11818531

21. RE2404 (RE2404C), EC 2.4.1.17
   UDP-D-glucuronate + 3'-carboxy-alpha-chromanol => UDP + alpha-CEHC-glucuronide  (cytosol)
   Genes: UGT1A1
   Evidence: PMID 10191290

22. RE0702 (RE0702C), EC 1.8.1.4
   Hydrogen peroxide + H+ + thiocyanate <=> H2O + hypothiocyanite  (cytosol)
   Genes: (TPO) or (PRDX6)
   Evidence: PMID 11013238, 9665099

23. RE0702 (RE0702E), EC 1.8.1.4
   H+ + Hydrogen peroxide + thiocyanate <=> H2O + hypothiocyanite  (extracellular space)
   Genes: LPO
   Evidence: PMID 11013238, 9665099

24. RE0702 (RE0702L), EC 1.8.1.4
   H+ + Hydrogen peroxide + thiocyanate <=> H2O + hypothiocyanite  (lysosome)
   Genes: (MPO) or (PRDX6)
   Evidence: PMID 11013238, 9665099

25. RE0702 (RE0702N), EC 1.8.1.4
   H+ + Hydrogen peroxide + thiocyanate <=> H2O + hypothiocyanite  (nucleus)
   Genes: MPO
   Evidence: PMID 11013238, 9665099

26. RE0936 (RE0936C)
   H2O + beta-casomorphin <=> L-isoleucine + beta-casomorphin (1-6)  (cytosol)
   Genes: ACE2
   Evidence: PMID 10969042, 11815627

27. RE0937 (RE0937C)
   H2O + neocasomorphin <=> L-isoleucine + neocasomorphin (1-5)  (cytosol)
   Genes: ACE2
   Evidence: PMID 10969042, 11815627

28. RE0936 (RE0936E)
   H2O + beta-casomorphin <=> L-isoleucine + beta-casomorphin (1-6)  (extracellular space)
   Genes: ACE2
   Evidence: PMID 10969042, 11815627

29. RE0937 (RE0937E)
   H2O + neocasomorphin <=> L-isoleucine + neocasomorphin (1-5)  (extracellular space)
   Genes: ACE2
   Evidence: PMID 10969042, 11815627

30. RE0938 (RE0938C)
   H2O + apelin-13 <=> L-phenylalanine + apelin (1-12)  (cytosol)
   Genes: ACE2
   Evidence: PMID 10969042, 11384769, 11815627

31. RE2269 (RE2269C), EC 3.4.21.39
   2 H2O + kinetensin <=> L-leucine + L-phenylalanine + kinetensin 1-7  (cytosol)
   Evidence: PMID 1800960

32. RE2270 (RE2270C), EC 3.4.17.1
   H2O + kinetensin <=> L-leucine + kinetensin 1-8  (cytosol)
   Evidence: PMID 1800960

33. RE2273 (RE2273C), EC 3.4.17.1
   H2O + neuromedin N <=> L-leucine + neuromedin N (1-4)  (cytosol)
   Evidence: PMID 1309362

34. RE0938 (RE0938E)
   H2O + apelin-13 <=> L-phenylalanine + apelin (1-12)  (extracellular space)
   Genes: ACE2
   Evidence: PMID 10969042, 11384769, 11815627

35. RE2269 (RE2269E), EC 3.4.21.39
   2 H2O + kinetensin <=> L-leucine + L-phenylalanine + kinetensin 1-7  (extracellular space)
   Genes: CMA1
   Evidence: PMID 1800960

36. RE2270 (RE2270E), EC 3.4.17.1
   H2O + kinetensin <=> L-leucine + kinetensin 1-8  (extracellular space)
   Genes: (CPA1) or (CPA2) or (CPA6) or (CPA5)
   Evidence: PMID 1800960

37. RE2273 (RE2273E), EC 3.4.17.1
   H2O + neuromedin N <=> L-leucine + neuromedin N (1-4)  (extracellular space)
   Genes: (CPA1) or (CPA2) or (CPA6) or (CPA5)
   Evidence: PMID 1309362

38. RE2304 (RE2304E), EC 3.4.21.59
   2 H2O + kinetensin <=> L-leucine + kinetensin 1-3 + kinetensin 4-8  (extracellular space)
   Genes: (TPSAB1) or (TPSB2) or (TPSD1)
   Evidence: PMID 1800960

39. RE1050 (RE1050C), EC 1.11.1.7
   3 Hydrogen peroxide + 2 cyanosulfurous acid anion => 2 H2O + 2 H+ + 2 Sulfite + 2 Cyanate  (cytosol)
   Genes: (TPO) or (PRDX6)
   Evidence: PMID 11013238 Closed in the default model.

40. RE1050 (RE1050E), EC 1.11.1.7
   3 Hydrogen peroxide + 2 cyanosulfurous acid anion => 2 H+ + 2 H2O + 2 Sulfite + 2 Cyanate  (extracellular space)
   Genes: LPO
   Evidence: PMID 11013238 Closed in the default model.

41. RE1050 (RE1050L), EC 1.11.1.7
   3 Hydrogen peroxide + 2 cyanosulfurous acid anion => 2 H2O + 2 H+ + 2 Cyanate + 2 Sulfite  (lysosome)
   Genes: (MPO) or (PRDX6)
   Evidence: PMID 11013238 Closed in the default model.

42. RE1050 (RE1050N), EC 1.11.1.7
   3 Hydrogen peroxide + 2 cyanosulfurous acid anion => 2 H2O + 2 H+ + 2 Cyanate + 2 Sulfite  (nucleus)
   Genes: MPO
   Evidence: PMID 11013238 Closed in the default model.

43. RE1062 (RE1062C), EC 3.4.24.16
   H2O + Neurotensin <=> neurotensin 1-10 + neurotensin 11-13  (cytosol)
   Evidence: PMID 11284698, 8869556, 9257187

44. RE1062 (RE1062M), EC 3.4.24.16
   H2O + Neurotensin <=> neurotensin 1-10 + neurotensin 11-13  (mitochondrion)
   Genes: NLN
   Evidence: PMID 11284698, 8869556, 9257187

45. RE1063 (RE1063C), EC 3.4.24.15
   H2O + dynorphin A 1-8 <=> dynorphin A (1-5) + dynorphin A (6-8)  (cytosol)
   Evidence: PMID 11284698, 8373360

46. RE1064 (RE1064C), EC 3.4.24.15
   2 H2O + dynorphin B <=> dynorphin A (1-5) + dynorphin B (10-13) + dynorphin B (6-9)  (cytosol)
   Evidence: PMID 11284698, 8373360

47. RE1317 (RE1317C), EC 1.1.1.14
   NAD+ + L-Iditol <=> H+ + NADH + L-Sorbose  (cytosol)
   Evidence: PMID 6870831

48. RE1691 (RE1691M), EC 2.8.1.1
   hydrogen cyanide + thiosulfate(2-) <=> H+ + Sulfite + thiocyanate  (mitochondrion)
   Genes: TST
   Evidence: PMID 1953758, 9070219

49. RE0702 (RE0702M), EC 1.8.1.4
   H+ + Hydrogen peroxide + thiocyanate <=> H2O + hypothiocyanite  (mitochondrion)
   Genes: (BCKDHA) or (BCKDHB) or (DLD)
   Evidence: PMID 11013238, 9665099

50. RE1860 (RE1860C), EC 3.1.4.37
   H2O + 2',3'-cyclic UMP(1-) <=> H+ + 3'-UMP(2-)  (cytosol)
   Evidence: PMID 12225906
   Note: IT - fixed proton

51. RE1860 (RE1860E), EC 3.1.4.37
   H2O + 2',3'-cyclic UMP(1-) <=> H+ + 3'-UMP(2-)  (extracellular space)
   Genes: CNP
   Evidence: PMID 12225906

52. RE2127 (RE2127C), EC 2.1.1.6
   S-Adenosyl-L-methionine + N-benzoylglycinate => H+ + S-Adenosyl-L-homocysteine + o-methylhippurate  (cytosol)
   Evidence: PMID 4436409

53. RE2154 (RE2154C), EC 1.1.1.50
   H+ + NADH + 5alpha-Pregnane-3,20-dione <=> NAD+ + allopregnanolone  (cytosol)
   Evidence: PMID 12416991

54. RE2155 (RE2155C), EC 1.14.99.10
   O2 + H+ + NADH + allopregnanolone => H2O + NAD+ + 21-hydroxyallopregnanolone  (cytosol)
   Evidence: PMID 12376740

55. RE2155 (RE2155R), EC 1.14.99.10
   O2 + H+ + NADH + allopregnanolone => H2O + NAD+ + 21-hydroxyallopregnanolone  (endoplasmic reticulum)
   Genes: CYP21A2
   Evidence: PMID 12376740

56. RE2221 (RE2221C)
   O2 + H+ + NADH + 8-dehydrocholesterol => H2O + NAD+ + 27alpha-hydroxy-8-dehydrocholesterol  (cytosol)
   Evidence: PMID 11254748, 12581873

57. RE2221 (RE2221M)
   H+ + O2 + NADH + 8-dehydrocholesterol => H2O + NAD+ + 27alpha-hydroxy-8-dehydrocholesterol  (mitochondrion)
   Genes: CYP27A1
   Evidence: PMID 11254748, 12581873

58. RE2265 (RE2265C), EC 3.4.21.35
   2 H2O + somatostatin => L-alanine + Glycine + Somatostatin fragment 3-14  (cytosol)
   Evidence: PMID 9355730 Closed in the default model.

59. RE2272 (RE2272C), EC 3.4.14.9
   H2O + neuromedin B <=> neuromedin B (1-3) + neuromedin B (4-10)  (cytosol)
   Evidence: PMID 12038963

60. RE2272 (RE2272L), EC 3.4.14.9
   H2O + neuromedin B <=> neuromedin B (1-3) + neuromedin B (4-10)  (lysosome)
   Genes: TPP1
   Evidence: PMID 12038963

61. RE2306 (RE2306C), EC 3.4.19.6
   H2O + Thyrotropin releasing hormone <=> 5-oxoprolinate + histidyl-prolinamide  (cytosol)
   Genes: TRHDE
   Evidence: PMID 10491199

62. RE2404 (RE2404R), EC 2.4.1.17
   UDP-D-glucuronate + 3'-carboxy-alpha-chromanol => UDP + alpha-CEHC-glucuronide  (endoplasmic reticulum)
   Genes: (UGT1A9) or (UGT2B11) or (UGT2B17) or (UGT2B4) or (UGT2B7) or (UGT1A6) or (UGT1A4) or (UGT1A3) or (UGT1A5) or (UGT2B10) or (UGT2B15) or (UGT2B28) or (UGT1A7) or (UGT1A10) or (UGT1A1)
   Evidence: PMID 10191290

63. RE2405 (RE2405R), EC 2.4.1.17
   UDP-D-glucuronate + gama-carboxyethyl-hydroxychroman => UDP + gama-CEHC-glucuronide  (endoplasmic reticulum)
   Genes: (UGT1A9) or (UGT2B11) or (UGT2B17) or (UGT2B4) or (UGT2B7) or (UGT1A6) or (UGT1A4) or (UGT1A3) or (UGT1A5) or (UGT2B10) or (UGT2B15) or (UGT2B28) or (UGT1A7) or (UGT1A10) or (UGT1A1)
   Evidence: PMID 10191290

64. RE2444 (RE2444C)
   H2O + 5-HT-moduline <=> L-leucyl-L-serine + L-alanyl-L-leucine  (cytosol)
   Evidence: PMID 10440096

65. RE2445 (RE2445C), EC 3.4.15.1
   H2O + N-acetyl-seryl-aspartyl-lysyl-proline <=> N-acetyl-seryl-aspartate + lysyl-proline  (cytosol)
   Genes: (ACE) or (ACE2)
   Evidence: PMID 11244003

66. RE2445 (RE2445E), EC 3.4.15.1
   H2O + N-acetyl-seryl-aspartyl-lysyl-proline <=> N-acetyl-seryl-aspartate + lysyl-proline  (extracellular space)
   Genes: (ACE) or (ACE2)
   Evidence: PMID 11244003

67. RE2474 (RE2474C), EC 1.14.13.67
   O2 + H+ + NADPH + Diazepam => H2O + NADP+ + formaldehyde + Nordazepam  (cytosol)
   Evidence: PMID 9586962

68. RE2474 (RE2474R), EC 1.14.13.67
   O2 + H+ + NADPH + Diazepam => H2O + NADP+ + formaldehyde + Nordazepam  (endoplasmic reticulum)
   Genes: CYP3A4
   Evidence: PMID 9586962

69. RE2513 (RE2513C), EC 1.11.1.7
   Hydrogen peroxide + H+ + Chloride <=> H2O + hypochlorous acid  (cytosol)
   Genes: (TPO) or (PRDX6)
   Evidence: PMID 10753880

70. RE2514 (RE2514C), EC 1.11.1.7
   H+ + Nitrite + hypochlorous acid <=> H2O + nitryl chloride  (cytosol)
   Genes: (TPO) or (PRDX6)
   Evidence: PMID 9450756

71. RE2513 (RE2513E), EC 1.11.1.7
   H+ + Chloride + Hydrogen peroxide <=> H2O + hypochlorous acid  (extracellular space)
   Genes: LPO
   Evidence: PMID 10753880

72. RE2514 (RE2514E), EC 1.11.1.7
   H+ + Nitrite + hypochlorous acid <=> H2O + nitryl chloride  (extracellular space)
   Genes: LPO
   Evidence: PMID 9450756

73. RE2513 (RE2513L), EC 1.11.1.7
   H+ + Hydrogen peroxide + Chloride <=> H2O + hypochlorous acid  (lysosome)
   Genes: (MPO) or (PRDX6)
   Evidence: PMID 10753880

74. RE2514 (RE2514L), EC 1.11.1.7
   H+ + hypochlorous acid + Nitrite <=> H2O + nitryl chloride  (lysosome)
   Genes: (MPO) or (PRDX6)
   Evidence: PMID 9450756

75. RE2513 (RE2513N), EC 1.11.1.7
   H+ + Hydrogen peroxide + Chloride <=> H2O + hypochlorous acid  (nucleus)
   Genes: MPO
   Evidence: PMID 10753880

76. RE2514 (RE2514N), EC 1.11.1.7
   H+ + hypochlorous acid + Nitrite <=> H2O + nitryl chloride  (nucleus)
   Genes: MPO
   Evidence: PMID 9450756

77. RE2526 (RE2526C), EC 1.6.5.5
   H+ + NADPH + dopaminochrome <=> NADP+ + leukoaminochrome  (cytosol)
   Evidence: PMID 9164836

78. RE2541 (RE2541E), EC 3.2.1.31
   H2O + gama-CEHC-glucuronide <=> H+ + D-glucuronate + gama-carboxyethyl-hydroxychroman  (extracellular space)
   Genes: KL
   Evidence: PMID 10191290

79. RE3381 (RE3381E), EC 3.2.1.31
   H2O + alpha-CEHC-glucuronide <=> H+ + D-glucuronate + 3'-carboxy-alpha-chromanol  (extracellular space)
   Genes: KL
   Evidence: PMID 10191290, 10690708, 11087858, 11818531

80. RE2541 (RE2541L), EC 3.2.1.31
   H2O + gama-CEHC-glucuronide <=> H+ + D-glucuronate + gama-carboxyethyl-hydroxychroman  (lysosome)
   Genes: GUSB
   Evidence: PMID 10191290

81. RE3381 (RE3381L), EC 3.2.1.31
   H2O + alpha-CEHC-glucuronide <=> H+ + D-glucuronate + 3'-carboxy-alpha-chromanol  (lysosome)
   Genes: GUSB
   Evidence: PMID 10191290, 10690708, 11087858, 11818531

82. RE2622 (RE2622C), EC 2.4.1.17
   UDP-D-glucuronate + 2-hydroxyamino-3,8-dimethylimidazo[4,5-f]quinoxaline => H+ + UDP + 2-hydroxyamino-MeIQx-N2-(beta-1-glucosiduronyl)-2-hydroxyamino-3,8-dimethylimidazo[4,5-f]quinoxaline  (cytosol)
   Genes: UGT1A1
   Evidence: PMID 10537291

83. RE2622 (RE2622R), EC 2.4.1.17
   UDP-D-glucuronate + 2-hydroxyamino-3,8-dimethylimidazo[4,5-f]quinoxaline => H+ + UDP + 2-hydroxyamino-MeIQx-N2-(beta-1-glucosiduronyl)-2-hydroxyamino-3,8-dimethylimidazo[4,5-f]quinoxaline  (endoplasmic reticulum)
   Genes: (UGT1A9) or (UGT2B11) or (UGT2B17) or (UGT2B4) or (UGT2B7) or (UGT1A6) or (UGT1A4) or (UGT1A3) or (UGT1A5) or (UGT2B10) or (UGT2B15) or (UGT2B28) or (UGT1A7) or (UGT1A10) or (UGT1A1)
   Evidence: PMID 10537291

84. RE3515 (RE3515C)
   H+ + 3-(methylthio)propionate <=> Methanethiol + acrylate  (cytosol)
   Evidence: PMID 479166

85. RE2026 (RE2026C)
   5-(S-L-cysteinyl)-dopaquinone <=> H2O + H+ + 1,4-benzothiazine-o-quinonimine  (cytosol)
   Evidence: PMID 10490271, 10806337

86. RE2027 (RE2027C)
   5-S-cysteinyldopa + 1,4-benzothiazine-o-quinonimine <=> 5-(S-L-cysteinyl)-dopaquinone + 3,4-dihydro-1,4-benzothiazine-3-carboxylate  (cytosol)
   Evidence: PMID 10490271, 10806337

87. RE2028 (RE2028C)
   3,4-dihydro-1,4-benzothiazine-3-carboxylate => 2 H+ + CO2 + benzothiazine  (cytosol)
   Evidence: PMID 10490271, 10806337 Closed in the default model.

88. RE2029 (RE2029C)
   H2O + benzothiazine => 3,5-dihydroxy-3,4-dihydro-1,4-benzothiazine  (cytosol)
   Evidence: PMID 10490271, 10806337 Closed in the default model.

Genes: ADH1A, ADH7, ADH6, ADH1B, ADH1C, ADH5, ADH4, ADHFE1, PTGR3, CAT, CA3, CA12, CA13, CA4, CA7, CA14, CA1, CA9, CA2, CA6, CA5A, CA5B, G6PC1, G6PC3, G6PC2, EPX, PRDX6, MPO, TXNRD1, CP, FTL, FTH1, FTMT, AKR1A1, TPO, LPO, BCKDHA, BCKDHB, DLD, ACE2, NLN, TST, CNP, CYP21A2, CYP27A1, CMA1, CPA1, CPA2, CPA6, CPA5, TPP1, TPSAB1, TPSB2, TPSD1, TRHDE, UGT1A1, UGT1A9, UGT2B11, UGT2B17, UGT2B4, UGT2B7, UGT1A6, UGT1A4, UGT1A3, UGT1A5, UGT2B10, UGT2B15, UGT2B28, UGT1A7, UGT1A10, ACE, CYP3A4, KL, GUSB